Smap2: innate immunity interactions
Curated in InnateDB. Organism: Mus musculus.

Complex of 291 interactors (physical association; G3bp1 rna, Mug1 rna, Sepsecs rna, Kif24 rna, Rtn3 rna, Tmem210 rna, Bpifb5 rna, Bcas1 rna, Mamld1 rna, 4933411K16Rik rna, Mfge8 rna, Tead3 rna, Cope rna, P4htm rna, Dnttip1 rna, Rab11fip2 rna, Dnajc10 rna, Src rna, Fbxo28 rna, Fstl4 rna, Mrpl15 rna, Zc3h10 rna, Mob3b rna, Mt4 rna, Bdkrb1 rna, Hmox1 rna, 6030452D12Rik rna, Ubr3 rna, Ikbke rna, Ctnna1 rna, Dcaf7 rna, Kndc1 rna, Camk1g rna, Dcaf5 rna, Hira rna, Ranbp2 rna, Kpnb1 rna, Mink1 rna, BC025446 rna, 1700019G17Rik rna, Ddx17 rna, Taar9 rna, Pgf rna, Mapk8ip2 rna, Rps2 rna, Slc25a4 rna, Chid1 rna, Slc25a1 rna, Pycrl rna, Tmprss3 rna, Gm6460 rna, Draxin rna, Tnxb rna, Fus rna, Rangap1 rna, Stk17b rna, Gtpbp6 rna, Fgfr4 rna, Miox rna, 2310061C15Rik rna, Tnrc6c rna, Nlrc5 rna, Epn1 rna, Dlst rna, Neu1 rna, Asb13 rna, Rere rna, Luc7l2 rna, Srsf1 rna, Ccnc rna, Ebf4 rna, Chd4 rna, Mknk2 rna, Hadh rna, Scarf2 rna, 2310036O22Rik rna, Acsf2 rna, Cxcr4 rna, Ddi2 rna, Mtch2 rna, Zfp692 rna, Ifngr2 rna, March6 rna, Rundc3a rna, Snhg3 rna, Kpna2 rna, Sox15 rna, BC005537 rna, Hdac10 rna, Pcsk7 rna, Npm3 rna, Pfkl rna, Gabarap rna, Serpina10 rna, Ddx51 rna, Sdk2 rna, Csnk1g2 rna, Pi4ka rna, Rnf115 rna, Sumo3 rna, Gnpat rna, Masp2 rna, Tbrg4 rna, Vamp2 rna, Sdf2l1 rna, Alg9 rna, Cth rna, Parvg rna, Tssk5 rna, Sh3rf1 rna, Zranb2 rna, Sec24c rna, Recql5 rna, Psmd6 rna, Parl rna, Rsl24d1 rna, Rnf5 rna, Mdn1 rna, Rab4b rna, Rexo1 rna, Thumpd3 rna, Atp13a2 rna, Pou2af1 rna, Timm23 rna, Chd3 rna, Tmbim6 rna, Ifrd2 rna, Srsf5 rna, Gnas rna, Smg5 rna, Hnrnpab rna, Mal rna, Pex19 rna, Srpr rna, Rnf4 rna, Olfr1163 rna, Traf2 rna, Bap1 rna, Aspa rna, Shisa5 rna, Acaca rna, Ddx50 rna, Olfr684 rna, Rbx1 rna, Coq6 rna, Dtnb rna, Eif4g1 rna, Morc2a rna, Opn5 rna, Anapc2 rna, Lrrc33 rna, Rabggtb rna, Pdia6 rna, Tcf3 rna, Glt8d1 rna, Wdr61 rna, Inhbb rna, Adnp2 rna, Ilf3 rna, Ubp1 rna, Ranbp3 rna, R3hdm1 rna, Mcm7 rna, Xrn2 rna, Hiat1 rna, Mcm4 rna, Pa2g4 rna, P2rx4 rna, Dand5 rna, Slc29a1 rna, Elovl1 rna, Ccna2 rna, Rbm38 rna, Dtymk rna, Appbp2 rna, ORF61 rna, Mef2d rna, Mkrn1 rna, Tkt rna, Ddx49 rna, Dgkz rna, Amy1 rna, Nat10 rna, Ankzf1 rna, Cabin1 rna, Ptp4a2 rna, Lactb2 rna, Pml rna, Imp3 rna, Polr2d rna, Bst2 rna, Emd rna, 2010204K13Rik rna, D4Wsu53e rna, Lrrc71 rna, Rcl1 rna, Arhgap23 rna, Ahcy rna, Bhlhe40 rna, Cyb5r1 rna, Bag3 rna, Ivns1abp rna, Lphn1 rna, Ak2 rna, Spcs3 rna, Tug1 rna, Nedd8 rna, B4galt1 rna, Pitpnm2 rna, 2410001C21Rik rna, Actc1 rna, Rasal1 rna, Rnf123 rna, TDPOZ1 rna, 1300001I01Rik rna, Xrcc6bp1 rna, Rer1 rna, Cyb5b rna, Pcnp rna, Stmn1 rna, Nup62 rna, Gna11 rna, Ncapd2 rna, Dpp7 rna, Vipas39 rna, Arfgap1 rna, Cd72 rna, Mll2 rna, Klhdc2 rna, Mll3 rna, Rmnd1 rna, 2810008D09Rik rna, Wdr77 rna, Slc35c2 rna, Tlk2 rna, Pdcd6 rna, Irf3 rna, Rgl2 rna, Rrnad1 rna, Clk1 rna, BC005624 rna, Zcchc17 rna, Fermt3 rna, Dync1li1 rna, Ing4 rna, Ace rna, Mettl22 rna, Tef rna, Dnaja3 rna, Pafah1b3 rna, Pdcd11 rna, Atp2a1 rna, Sall1 rna, Ctsa rna, Atg4d rna, Rbm6 rna, Slc25a12 rna, Psmb7 rna, Dctn2 rna, Ino80 rna, Chtop rna, Fbxl3 rna, Bmi1 rna, Csnk1d rna, Arl1 rna, Clcn4-2 rna, Tuba3a rna, Oxct1 rna, Trim25 rna, Tbc1d23 rna, Pnp rna, Mbtd1 rna, Trim11 rna, Akt3 rna, Kif1c rna, Prpsap1 rna, Smap2 rna, Larp1 rna, Olfr456 rna, Supt4h1 rna, Spata2 rna, Uhrf1bp1l rna, Sae1 rna). rna immunoprecipitation, B cell, spleen, PMID 23553835
Pias1 interacts with Smap2 (physical association). two hybrid, PMID 18413247
Pias3 interacts with Smap2 (physical association). two hybrid, PMID 18413247
Ube2i interacts with Smap2 (physical association). two hybrid, PMID 18413247